A compound

Properties:
Formula: C10H6O2
Exact mass: 158.0368
Mol weight: 158.15

Reactions:
1,4-Dihydroxynaphthalene <=> this compound (R07019)

Pathways:
Metabolism of xenobiotics by cytochrome P450 (map00980)

The compound described above: 1,4-Naphthoquinone
KEGG compound C02617
Also called: 1,4-Naphthalenedione

Cross-references:
CAS: 130-15-4
PubChem: 5602
ChEBI: 27418
J-GLOBAL: J5.430E
